# Fluticasone propionate (JAN/USP)
KEGG drug D01708
Also called: Cutivate (TN); Flonase (TN); Flovent (TN)

[Properties]
  Formula: C25H31F3O5S
  Exact mass: 500.1844
  Mol weight: 500.57

[Efficacy]
  Antiasthmatic, Anti-inflammatory, Glucocorticoid receptor agonist

[Diseases]
  Asthma

[Targets]
  NR3C1 (GR)

[Pathways of the targets]
  Neuroactive ligand-receptor interaction (hsa04080)

[Metabolism]
  Enzyme: CYP3A4

[Class]
  Anti-inflammatory
  DG01955  Corticosteroid
  DG02068  Glucocorticoid
  Metabolizing enzyme substrate
  DG01633  CYP3A/CYP3A4 substrate
  DG02913  CYP3A4 substrate

[Products]
  FLUTICASONE (NuCare Pharmaceuticals), FLUTICASONE PROPIONATE (A-S Medication Solutions), FLUTICASONE PROPIONATE (A-S Medication Solutions), FLUTICASONE PROPIONATE (A-S Medication Solutions), FLUTICASONE PROPIONATE (A-S Medication Solutions), FLUTICASONE PROPIONATE (A-S Medication Solutions), FLUTICASONE PROPIONATE (A-S Medication Solutions), FLUTICASONE PROPIONATE (A-S Medication Solutions), FLUTICASONE PROPIONATE (A-S Medication Solutions), FLUTICASONE PROPIONATE (Advagen Pharma), FLUTICASONE PROPIONATE (Apotex Corp.), FLUTICASONE PROPIONATE (Asclemed USA), FLUTICASONE PROPIONATE (Asclemed USA), FLUTICASONE PROPIONATE (Asclemed USA), FLUTICASONE PROPIONATE (Bryant Ranch Prepack), FLUTICASONE PROPIONATE (Bryant Ranch Prepack), FLUTICASONE PROPIONATE (Bryant Ranch Prepack), FLUTICASONE PROPIONATE (Bryant Ranch Prepack), FLUTICASONE PROPIONATE (Bryant Ranch Prepack), FLUTICASONE PROPIONATE (Bryant Ranch Prepack), FLUTICASONE PROPIONATE (Bryant Ranch Prepack), FLUTICASONE PROPIONATE (Bryant Ranch Prepack), FLUTICASONE PROPIONATE (Cosette Pharmaceuticals), FLUTICASONE PROPIONATE (Cosette Pharmaceuticals), FLUTICASONE PROPIONATE (Direct_RX), FLUTICASONE PROPIONATE (E. Fougera & Co. a division of Fougera Pharmaceuticals), FLUTICASONE PROPIONATE (Encube Ethicals), FLUTICASONE PROPIONATE (Glenmark Pharmaceuticals), FLUTICASONE PROPIONATE (Glenmark Pharmaceuticals), FLUTICASONE PROPIONATE (Golden State Medical Supply), FLUTICASONE PROPIONATE (Golden State Medical Supply), FLUTICASONE PROPIONATE (Hikma Pharmaceuticals USA), FLUTICASONE PROPIONATE (IPG Pharmaceuticals), FLUTICASONE PROPIONATE (NuCare Pharmaceuticals), FLUTICASONE PROPIONATE (NuCare Pharmaceuticals), FLUTICASONE PROPIONATE (Padagis Israel Pharmaceuticals), FLUTICASONE PROPIONATE (Padagis Israel Pharmaceuticals), FLUTICASONE PROPIONATE (Padagis Israel Pharmaceuticals), FLUTICASONE PROPIONATE (Prasco Laboratories), FLUTICASONE PROPIONATE (Prasco Laboratories), FLUTICASONE PROPIONATE (Preferred Pharmaceuticals), FLUTICASONE PROPIONATE (Preferred Pharmaceuticals), FLUTICASONE PROPIONATE (Preferred Pharmaceuticals), FLUTICASONE PROPIONATE (Preferred Pharmaceuticals), FLUTICASONE PROPIONATE (Proficient Rx LP), FLUTICASONE PROPIONATE (Proficient Rx LP), FLUTICASONE PROPIONATE (Proficient Rx LP), FLUTICASONE PROPIONATE (Quality Care Products), FLUTICASONE PROPIONATE (REMEDYREPACK), FLUTICASONE PROPIONATE (REMEDYREPACK), FLUTICASONE PROPIONATE (Sportpharm LLC), FLUTICASONE PROPIONATE SPRAY, METERED (Chartwell RX)

[Classification]
  Anatomical Therapeutic Chemical (ATC) classification > D DERMATOLOGICALS > D07 CORTICOSTEROIDS, DERMATOLOGICAL PREPARATIONS > D07A CORTICOSTEROIDS, PLAIN > D07AC Corticosteroids, potent (group III) > D07AC17 Fluticasone
  Anatomical Therapeutic Chemical (ATC) classification > R RESPIRATORY SYSTEM > R01 NASAL PREPARATIONS > R01A DECONGESTANTS AND OTHER NASAL PREPARATIONS FOR TOPICAL USE > R01AD Corticosteroids > R01AD08 Fluticasone
  Anatomical Therapeutic Chemical (ATC) classification > R RESPIRATORY SYSTEM > R03 DRUGS FOR OBSTRUCTIVE AIRWAY DISEASES > R03B OTHER DRUGS FOR OBSTRUCTIVE AIRWAY DISEASES, INHALANTS > R03BA Glucocorticoids > R03BA05 Fluticasone
  USP drug classification > Dermatological Agents > Dermatitis and Pruitus Agents > Glucocorticoids, Medium Potency > Fluticasone
  USP drug classification > Respiratory Tract/Pulmonary Agents > Anti-inflammatories, Inhaled Corticosteroids > Fluticasone
  Therapeutic category of drugs in Japan > 1  Agents affecting nervous system and sensory organs > 13  Agents affecting sensory organs > 132  Otic and nasal agents > 1329  Others
  Therapeutic category of drugs in Japan > 2  Agents affecting individual organs > 22  Respiratory organ agents > 229  Miscellaneous > 2290  Miscellaneous
  Risk category of Japanese OTC drugs > Designated second-class OTC drugs > Inorganic and organic chemicals > Fluticasone propionate
  Risk category of Japanese OTC drugs > Second-class OTC drugs > Inorganic and organic chemicals > Fluticasone propionate
  Drug groups > Anti-inflammatory > DG01955  Corticosteroid > DG02068  Glucocorticoid > DG00420  Fluticasone
  Drug groups > Metabolizing enzyme substrate > DG01633  CYP3A/CYP3A4 substrate > DG02913  CYP3A4 substrate > DG00420  Fluticasone
  Target-based classification of drugs > Nuclear receptors > Estrogen like receptors > 3-Ketosteroid receptor > NR3C1 (GR)
  Drug metabolizing enzymes and transporters [br08309.html] > Drug metabolizing enzymes
  Topical steroids potency [br08317.html] > Classification in the USA
  Rx-to-OTC switch list in the USA [br08315.html]
  Rx-to-OTC switch list in Japan [br08314.html]

[Comment]
  Therapeutic category: 1329 2290
  ATC code: D07AC17 R01AD08 R03BA05
  Chemical structure group: DG00420
  Product (DG00420): D01708<JP/US> D06315<JP/US>
  Product (mixture): D08699<JP/US> D10506<JP> D11656<US>

[Cross-references]
  CAS: 80474-14-2
  PubChem: 7848771
  ChEBI: 31441
  LigandBox: D01708
  J-GLOBAL: J457.058H
